Regulated entity: L-aspartate(1-)
Type: small molecule
Organism: Homo sapiens
Identifier: CHEBI:29991

Curated causal relations that act on it:
- ASPA (Aspartoacylase) up-regulates the quantity of L-aspartate(1-) (small molecule) by chemical modification.
  Evidence (PMID 17194761; Homo sapiens): N-acetyl-l-aspartate (NAA) is one of the most abundant amino acid derivatives found in the vertebrate brain, second only to glutamate. Aspartoacylase catalyzes hydrolysis of N-acetyl-l-aspartate to aspartate and acetate in the vertebrate brain.
- ASPG (60 kDa lysophospholipase) up-regulates the quantity of L-aspartate(1-) (small molecule) by chemical modification.
  Evidence (PMID 24657844; Homo sapiens): Recently, we structurally and biochemically characterized the enzyme human L-asparaginase 3 (hASNase3), which possesses L-asparaginase activity and belongs to the N-terminal nucleophile superfamily of enzymes. l-Asparaginases (EC 3.5.1.1; l-asparagine amidohydrolase; l-ASNase2) are enzymes that primarily catalyze the conversion of l-asparagine (l-Asn) to l-aspartic acid (l-Asp) and ammonia, although some of them are able to also hydrolyze l-glutamine (l-Gln) to l-glutamic acid (l-Glu) and ammonia.
- GOT1 (Aspartate aminotransferase, cytoplasmic) up-regulates the quantity of L-aspartate(1-) (small molecule) by chemical modification.
  Evidence (PMID 26003525; Homo sapiens): Glutamate oxaloacetate transaminase (GOT) catalyzes the reversible reaction of l-aspartate and α-ketoglutarate into oxaloacetate and L-glutamate and plays a key role in carbon and nitrogen metabolism in all organisms. In human tissues, GOTs are pyridoxal 5'-phosphate-dependent (PLP) enzymes which exist in cytoplasm and mitochondrial forms, GOT1 and GOT2, respectively. GOT1 expression correlates with the growth of several tumors because cancer cells can utilize the amino acid glutamine to fuel anabolic processes, and therefore, GOT1 represents a new therapeutic target in cancer.
- GOT2 (Aspartate aminotransferase, mitochondrial) up-regulates the quantity of L-aspartate(1-) (small molecule) by chemical modification.
  Evidence (PMID 31422819; Homo sapiens): This is a pyridoxal 5′-phosphate (PLP)-dependent enzyme that exists as cytosolic (GOT1) and intramitochondrial (GOT2) isoforms. Both isoforms catalyze the reversible interconversion of oxaloacetate and glutamate into aspartate and α-ketoglutarate. These enzymes are part of the malate-aspartate shuttle (MAS), a key player in intracellular NAD(H) redox homeostasis (Figure 1).
- L-asparagine zwitterion (small molecule) up-regulates the quantity of L-aspartate(1-) (small molecule) as its precursor.
  Evidence (PMID 24657844; Homo sapiens): Recently, we structurally and biochemically characterized the enzyme human L-asparaginase 3 (hASNase3), which possesses L-asparaginase activity and belongs to the N-terminal nucleophile superfamily of enzymes. l-Asparaginases (EC 3.5.1.1; l-asparagine amidohydrolase; l-ASNase2) are enzymes that primarily catalyze the conversion of l-asparagine (l-Asn) to l-aspartic acid (l-Asp) and ammonia, although some of them are able to also hydrolyze l-glutamine (l-Gln) to l-glutamic acid (l-Glu) and ammonia.
- L-glutamate(1-) (small molecule) up-regulates the quantity of L-aspartate(1-) (small molecule) as its precursor.
  Evidence (PMID 31422819; Homo sapiens): This is a pyridoxal 5′-phosphate (PLP)-dependent enzyme that exists as cytosolic (GOT1) and intramitochondrial (GOT2) isoforms. Both isoforms catalyze the reversible interconversion of oxaloacetate and glutamate into aspartate and α-ketoglutarate. These enzymes are part of the malate-aspartate shuttle (MAS), a key player in intracellular NAD(H) redox homeostasis (Figure 1).
  Evidence (PMID 31422819; Homo sapiens): Both isoforms [GOT! AND GOT2] catalyze the reversible interconversion of oxaloacetate and glutamate into aspartate and α-ketoglutarate.
  Evidence (PMID 26003525; Homo sapiens): Glutamate oxaloacetate transaminase (GOT) catalyzes the reversible reaction of l-aspartate and α-ketoglutarate into oxaloacetate and L-glutamate and plays a key role in carbon and nitrogen metabolism in all organisms. In human tissues, GOTs are pyridoxal 5'-phosphate-dependent (PLP) enzymes which exist in cytoplasm and mitochondrial forms, GOT1 and GOT2, respectively. GOT1 expression correlates with the growth of several tumors because cancer cells can utilize the amino acid glutamine to fuel anabolic processes, and therefore, GOT1 represents a new therapeutic target in cancer.
- N-acetyl-L-aspartate(2-) (small molecule) up-regulates the quantity of L-aspartate(1-) (small molecule) as its precursor.
  Evidence (PMID 17194761; Homo sapiens): N-acetyl-l-aspartate (NAA) is one of the most abundant amino acid derivatives found in the vertebrate brain, second only to glutamate. Aspartoacylase catalyzes hydrolysis of N-acetyl-l-aspartate to aspartate and acetate in the vertebrate brain.
- ADSS1 (Adenylosuccinate synthetase isozyme 1) down-regulates the quantity of L-aspartate(1-) (small molecule) by chemical modification.
  Evidence (PMID 10496970; Homo sapiens): Adenylosuccinate synthetase catalyzes the first committed step in the de novo biosynthesis of AMP, thermodynamically coupling the hydrolysis of GTP to the formation of adenylosuccinate from l-aspartate and IMP.
- ADSS2 (Adenylosuccinate synthetase isozyme 2) down-regulates the quantity of L-aspartate(1-) (small molecule) by chemical modification.
  Evidence (PMID 10496970; Homo sapiens): Adenylosuccinate synthetase catalyzes the first committed step in the de novo biosynthesis of AMP, thermodynamically coupling the hydrolysis of GTP to the formation of adenylosuccinate from l-aspartate and IMP.
- ASNS (Asparagine synthetase [glutamine-hydrolyzing]) down-regulates the quantity of L-aspartate(1-) (small molecule) by chemical modification.
  Evidence (PMID 29084849; Homo sapiens): Asparagine synthetase (ASNS) converts aspartate and glutamine to asparagine and glutamate in an ATP-dependent reaction. ASNS is present in most, if not all, mammalian organs, but varies widely in basal expression. Human ASNS activity is highly responsive to cellular stress, primarily by increased transcription from a single gene located on chromosome 7.
- CAD (Multifunctional protein CAD) down-regulates the quantity of L-aspartate(1-) (small molecule) by chemical modification.
  Evidence (PMID 28552578; Homo sapiens): CAD is a 243 kDa polypeptide formed by the fusion of four enzymatic domains that initiate the de novo biosynthesis of pyrimidine nucleotides . The first two domains, glutaminase (GLN) and carbamoyl phosphate synthetase (CPS-II), initiate the pathway, catalyzing the formation of carbamoyl phosphate (CP) from bicarbonate, glutamine, and two ATP molecules. Next, the labile CP is partially channeled to the C-terminal aspartate transcarbamoylase (ATC) domain where it reacts with aspartate to form carbamoyl aspartate. Then, carbamoyl aspartate is condensated to dihydroorotate, the cyclic precursor of the pyrimidine ring, by the dihydroorotase (DHO), a Zn metalloenzyme fused between CPS and ATC domains.
- CSAD (Cysteine sulfinic acid decarboxylase) down-regulates the quantity of L-aspartate(1-) (small molecule) by chemical modification.
  Evidence (PMID 22718265; Homo sapiens): Animal glutamate decarboxylase (GDC), aspartate decarboxylase (ADC, also called aspartate α-decarboxylase or aspartate 1-decarboxylase) and cysteine sulfinic acid decarboxylase (CSADC) catalyze the decarboxylation of α-carboxyl group of glutamate, aspartate and cysteine sulfinic acid to produce γ-aminobutyric acid (GABA), β-alanine and hypotaurine, respectively; these amine products play important role in living organisms.
- GADL1 (Acidic amino acid decarboxylase GADL1) down-regulates the quantity of L-aspartate(1-) (small molecule) by chemical modification.
  Evidence (PMID 22718265; Homo sapiens): Animal glutamate decarboxylase (GDC), aspartate decarboxylase (ADC, also called aspartate α-decarboxylase or aspartate 1-decarboxylase) and cysteine sulfinic acid decarboxylase (CSADC) catalyze the decarboxylation of α-carboxyl group of glutamate, aspartate and cysteine sulfinic acid to produce γ-aminobutyric acid (GABA), β-alanine and hypotaurine, respectively; these amine products play important role in living organisms.
- GOT1 (Aspartate aminotransferase, cytoplasmic) down-regulates the quantity of L-aspartate(1-) (small molecule) by chemical modification.
  Evidence (PMID 26003525; Homo sapiens): Glutamate oxaloacetate transaminase (GOT) catalyzes the reversible reaction of l-aspartate and α-ketoglutarate into oxaloacetate and L-glutamate and plays a key role in carbon and nitrogen metabolism in all organisms. In human tissues, GOTs are pyridoxal 5'-phosphate-dependent (PLP) enzymes which exist in cytoplasm and mitochondrial forms, GOT1 and GOT2, respectively. GOT1 expression correlates with the growth of several tumors because cancer cells can utilize the amino acid glutamine to fuel anabolic processes, and therefore, GOT1 represents a new therapeutic target in cancer.
- GOT2 (Aspartate aminotransferase, mitochondrial) down-regulates the quantity of L-aspartate(1-) (small molecule) by chemical modification.
  Evidence (PMID 31422819; Homo sapiens): This is a pyridoxal 5′-phosphate (PLP)-dependent enzyme that exists as cytosolic (GOT1) and intramitochondrial (GOT2) isoforms. Both isoforms catalyze the reversible interconversion of oxaloacetate and glutamate into aspartate and α-ketoglutarate. These enzymes are part of the malate-aspartate shuttle (MAS), a key player in intracellular NAD(H) redox homeostasis (Figure 1).
- NAT8L (N-acetylaspartate synthetase) down-regulates the quantity of L-aspartate(1-) (small molecule) by chemical modification.
  Evidence (PMID 19524112; Homo sapiens): The biosynthetic enzyme, aspartate-N-acetyltransferase (Asp-NAT; EC 2.3.1.17) is a CNS specific enzyme that catalyzes the transfer of acetate from acetyl-CoA to L-aspartate forming NAA.
- PAICS (Bifunctional phosphoribosylaminoimidazole carboxylase/phosphoribosylaminoimidazole succinocarboxamide synthetase) down-regulates the quantity of L-aspartate(1-) (small molecule) by chemical modification.
  Evidence (PMID 33179964; Homo sapiens): The next two reactions (steps 6 and 7) involve carb oxylation of AIR to 4-carboxy-5-aminoimidazole ribonu cleotide (CAIR) and ligation of the carboxy group of CAIR with an amide group derived from Asp in an ATP dependent reaction forming 4-(N-succinylcarboxamide)- 5-aminoimidazole ribonucleotide (SAICAR). These reac tions are catalyzed by the bifunctional enzyme phosphoribosylaminoimidazole carboxylase/phosphori bosylaminoimidazole succinocarboxamide synthetase (PAICS).